MNXR205855: reaction in the MetaNetX namespace

Reaction: 4-methylpentanoate [side 1] = 4-methylpentanoate [side 2]
Mass and charge balanced. Transport between compartments.
Compounds:
- 4-methylpentanoate (MNXM57849; chebi:74904), C6H11O2, charge -1, SMILES CC(C)CCC(=O)[O-]

The same reaction in each source database:
- VMH ISOCAPRtex: Isocaproate [extracellular] => Isocaproate [periplasm]
